Calr (MGI:MGI:88252)
Organism: Mus musculus
Type: Gene Ontology causal activity model

Annotated activities:
- Calr has calcium ion binding [direct assay: PMID 3513762]
- Calr acts causally upstream of or within regulation of meiotic nuclear division [direct assay: PMID 15136153]
- Calr acts causally upstream of or within positive regulation of non-canonical NF-kappaB signal transduction [mutant phenotype: PMID 24998604]
- Calr acts causally upstream of or within cortical actin cytoskeleton organization (occurs in egg cell) [direct assay: PMID 15136153]
Other statements:
- Calr (located in endoplasmic reticulum (part of heart)) [direct assay: PMID 23530063]
- Calr (located in endoplasmic reticulum lumen) [direct assay: PMID 21187406]
- Calr (located in endoplasmic reticulum) [sequence orthology: PMID 23395171]
- Calr (located in external side of plasma membrane (part of egg cell)) [direct assay: PMID 15136153]
- Calr (located in extracellular region (part of egg cell)) [direct assay: PMID 15136153]
- Calr (located in membrane) [sequence orthology: PMID 22572157]